Gene master regulators of papillary and anaplastic thyroid cancers.
Gene master regulators of papillary and anaplastic thyroid cancers. Dumitru A. Iacobas, et al. Oncotarget. 2018 Jan 5;9(2):2410-2424. PMC5788649, Figure 1

(A) Regulation of the KEGG-determined pathway of thyroid cancer. Red/green/yellow background of the gene symbol indicates up-/down/no regulation. GADD45G|A|B indicates the three growth arrest and DNA-damage-inducible genes: gamma, alpha and beta. (B) Percentages of up- and down regulated genes in various groups. APOPT = apoptosis, B-MARKS = biomarkers, CANCER = thyroid cancer, HORMONES = thyroid hormones, LI ncRNAs = long intergenic non-protein coding RNAs, TRF = transcription factors, ALL = the entire transcriptome. (C) Examples of genes synergistically (DCPP2 = decapping mRNA 2), antagonistically (CCNJ = cyclin J) and independently (PDCD1 = programmed cell death 1) expressed with H19 (= H19, imprinted maternally expressed transcript, long non-coding RNA). Numbers near gene symbols are Pearson pair-wise correlation coefficients between the (log2) expression levels of H19 and linked gene. (D) Example of remodeling of the transcriptomic networks by which ncRNAs regulate apoptosis. Red/blue line indicates significant (p-val < 0.05) synergism/antagonism between the linked gene and ncRNA. Numbers close to genes and ncRNAs’ symbols are their hosting chromosomes (Chr).

Possible Homo sapiens genes, matched automatically to the figure's text: RET, CCDC6, TFG, NCOA4, HRAS, KRAS, BRAF, MAPK1, MAP2K1, TPM3, TPR, MAP2K2, MAPK3, GADD45G, CDKN1A, BAX, BAK1, DDB2, POLK, LEF1, MYC, CDH1, CTNNB1, TCF7, TCF7L2, PDCD1, CCNJ, ANKRD36BP2, FAM86B3P, H19, HCG11, AKT1, AKT2, AKT3, BAD, BCL2, BIRC2, BIRC3, CAPN10, CAPN2, CASP10, CASP3, CASP6, CASP7, CASP9, CFLAR, CHUK, DFFA, DFFB, IKBKB, IKBKG, MAP3K14, NFKB1, NFKBIA, PIK3CA, PIK3CB, PIK3R2, PPP3CA, PPP3CB, PPP3CC, PRKACA, DCP2, PRKACB, PRKAR1B, PRKAR2A, RELA, TNFRSF1A, TRAF2, XIAP
